KHS1 KHR1 Scer killer toxins
GO-CAM causal activity model. Organism: Saccharomyces cerevisiae S288C.
Gene products: KHR1, S000080162

Activities:
1. activity of KHR1 [GO_REF:0000015]
   occurs in: extracellular region [PMID 19130676]
   part of: biological_process [GO_REF:0000015]

2. activity of S000080162 [GO_REF:0000015]
   occurs in: extracellular region [PMID 1368726]
   part of: biological_process [GO_REF:0000015]